One subsystem of OptFlux repository model iJW145, a genome-scale metabolic model of Mycoplasmoides pneumoniae M129: 12 reactions and 12 genes.
The model file names no subsystems; reactions are grouped by the subsystem or pathway that their identifiers have in BiGG, VMH, KEGG or MetaCyc, so a group may be only a fragment of its pathway.

1. D-Glyceraldehyde-3-phosphate:NAD+ oxidoreductase(phosphorylating)
   NAD+ + D-Glyceraldehyde 3-phosphate + Orthophosphate ⇌ 1,3-Bisphospho-D-glycerate + H+ + NADH  (cytosol)
   Genes: MPN430

2. dATP:3-phospho-D-glycerate 1-phosphotransferase
   dATP + 3-Phospho-D-glycerate ⇌ 1,3-Bisphospho-D-glycerate + dADP  (cytosol)
   Genes: MPN429

3. ATP:3-phospho-D-glycerate 1-phosphotransferase
   ATP + 3-Phospho-D-glycerate ⇌ 1,3-Bisphospho-D-glycerate + ADP  (cytosol)
   Genes: MPN429

4. 2-Phospho-D-glycerate 2,3-phosphomutase
   2-Phospho-D-glycerate ⇌ 3-Phospho-D-glycerate  (cytosol)
   Genes: MPN628

5. phosphoglucomutase
   D-Glucose 1-phosphate ⇌ D-Glucose 6-phosphate  (cytosol)
   Genes: MPN066

6. D-Glucose-6-phosphate ketol-isomerase
   D-Glucose 6-phosphate ⇌ D-Fructose 6-phosphate  (cytosol)
   Genes: MPN250

7. (S)-Lactate:NAD+ oxidoreductase
   NAD+ + (S)-Lactate ⇌ Pyruvate + H+ + NADH  (cytosol)
   Genes: MPN674

8. 2-Phospho-D-glycerate hydro-lyase
   2-Phospho-D-glycerate ⇌ Phosphoenolpyruvate + H2O  (cytosol)
   Genes: MPN606

9. ATP:pyruvate O2-phosphotransferase (R)
   H+ + Phosphoenolpyruvate + ADP → Pyruvate + ATP  (cytosol)
   Genes: MPN303

10. GLCpts
   Phosphoenolpyruvate [cytosol] + D-Glucose [extra_organism] → D-Glucose 6-phosphate [cytosol] + Pyruvate [cytosol]
   Genes: MPN627 and MPN207

11. D-Glyceraldehyde-3-phosphate ketol-isomerase
   D-Glyceraldehyde 3-phosphate ⇌ Dihydroxyacetone phosphate  (cytosol)
   Genes: MPN629

12. Acetyl-CoA:dihydrolipoamide S-acetyltransferase
   Dihydrolipoamide + Acetyl-CoA ⇌ CoA + S-Acetyldihydrolipoamide  (cytosol)
   Genes: MPN391

Subsystem: Glycolysis / Gluconeogenesis